hexanoyl-CoA + H2O = hexanoyl-4'-phosphopantetheine + adenosine 3',5'-bisphosphate + 2 H(+)
Rhea reaction RHEA:49980

Left side:
- hexanoyl-CoA [hexanoyl-CoA(4−)]: CHEBI:62620; formula C27H42N7O17P3S, charge -4; SMILES CCCCCC(=O)SCCNC(=O)CCNC(=O)[C@H](O)C(C)(C)COP(=O)([O-])OP(=O)([O-])OC[C@H]1O[C@@H](n2cnc3c(N)ncnc32)[C@H](O)[C@@H]1OP(=O)([O-])[O-]
- H2O [water]: CHEBI:15377; formula H2O, charge 0; SMILES O
Right side:
- hexanoyl-4'-phosphopantetheine [S-hexanoyl-4'-phosphopantetheine(2−)]: CHEBI:132012; formula C17H31N2O8PS, charge -2; SMILES CCCCCC(=O)SCCNC(=O)CCNC(=O)[C@H](O)C(C)(C)COP(=O)([O-])[O-]
- adenosine 3',5'-bisphosphate [adenosine 3',5'-bismonophosphate(4−)]: CHEBI:58343; formula C10H11N5O10P2, charge -4; SMILES Nc1ncnc2c1ncn2[C@@H]1O[C@H](COP(=O)([O-])[O-])[C@@H](OP(=O)([O-])[O-])[C@H]1O
- 2 x H(+) [hydron]: CHEBI:15378; formula H, charge 1; SMILES [H+]
Reaction SMILES (left to right): CCCCCC(=O)SCCNC(=O)CCNC(=O)[C@H](O)C(C)(C)COP(=O)([O-])OP(=O)([O-])OC[C@H]1O[C@@H](N2C=NC3=C2N=CN=C3N)[C@H](O)[C@@H]1OP(=O)([O-])[O-].[H]O[H]>>CCCCCC(=O)SCCNC(=O)CCNC(=O)[C@H](O)C(C)(C)COP(=O)([O-])[O-].NC1=NC=NC2=C1N=CN2[C@@H]1O[C@H](COP(=O)([O-])[O-])[C@@H](OP(=O)([O-])[O-])[C@H]1O.[H+].[H+]
Status: approved, chemically balanced.
Gene Ontology function: GO:0010945 coenzyme A diphosphatase activity
Specific form of: an acyl-CoA + H2O = an acyl-4'-phosphopantetheine + adenosine 3',5'-bisphosphate + 2 H(+) (RHEA:50044)

Enzymes curated in Swiss-Prot (11 proteins, 7 organisms):
- Mus musculus (Mouse): Nudt19, Acyl-coenzyme A diphosphatase NUDT19 (P11930; physiological direction left-to-right; experimental; PMID:29378847); Nudt7, Peroxisomal coenzyme A diphosphatase NUDT7 (Q99P30; physiological direction left-to-right; experimental; PMID:18799520, PMID:29378847); Nudt8, Mitochondrial coenzyme A diphosphatase NUDT8 (Q9CR24; physiological direction left-to-right; experimental; PMID:31004344)
- Gallus gallus (Chicken): NUDT19, Acyl-coenzyme A diphosphatase NUDT19 (Q5ZL13; physiological direction left-to-right; by similarity)
- Homo sapiens (Human): NUDT19, Acyl-coenzyme A diphosphatase NUDT19 (A8MXV4; physiological direction left-to-right; by similarity); NUDT7, Peroxisomal coenzyme A diphosphatase NUDT7 (P0C024; physiological direction left-to-right; by similarity); NUDT8, Mitochondrial coenzyme A diphosphatase NUDT8 (Q8WV74; physiological direction left-to-right; by similarity)
- Mus caroli (Ryukyu mouse) (Ricefield mouse): Nudt19, Acyl-coenzyme A diphosphatase NUDT19 (Q7M0H3; physiological direction left-to-right; by similarity)
- Mus saxicola (Elliot's brown spiny mouse) (Rock-loving mouse): Nudt19, Acyl-coenzyme A diphosphatase NUDT19 (Q7M0H4; physiological direction left-to-right; by similarity)
- Rattus norvegicus (Rat): Nudt19, Acyl-coenzyme A diphosphatase NUDT19 (Q6AYD9; physiological direction left-to-right; by similarity)
- Xenopus laevis (African clawed frog): nudt19, Acyl-coenzyme A diphosphatase NUDT19 (Q5PQ50; physiological direction left-to-right; by similarity)

Literature: PMID:18799520, PMID:31004344
